Possible Homo sapiens genes, matched automatically to the figure's text: PTEN, BAX, PARP4

Caption: Schematically drawing the diagraph for illustrating the signaling pathway and pointing the action sites of melatonin. MMPs = matrix metalloproteinases.
Paper: Jagged2 progressively increased expression from Stage I to III of Bladder Cancer and Melatonin-mediated downregulation of Notch/Jagged2 suppresses the Bladder Tumorigenesis via inhibiting PI3K/AKT/mTOR/MMPs signaling. Yen-Ta Chen, et al. Int J Biol Sci. 2020;16(14):2648-2662. PMC7415428, F12
Pathway figure: Schematically drawing the diagraph for illustrating the signaling pathway and pointing the action sites of melatonin
